CLEC18B
Organism: Homo sapiens
Identifier: Q6UXF7
Protein name: C-type lectin domain family 18 member B

Regulation collected from pathway and interaction resources:
- FOXP3 (Forkhead box protein P3) regulates transcription of CLEC18B [HTRIdb; PMID 20554955]

Intercellular roles and location: ecm, intracellular, secreted